A mathematical model


Rules and equations
- d(v)/dt = (i_dc(t, idc) + amp * iext(t) + dc_noise + nd - gna * minf(v, beta_m, gamma_m) * (v - vna) - gk * y * (v - vk) - gl * (v - vl) - itf(v, mtinf(v, gtbar), h)) / c
- d(y)/dt = phi_y * (yinf(v, beta_y, gamma_y) - y) / tauy(v, beta_y, gamma_y)
- d(h)/dt = qht * (htinf(v) - h) / tauht(v, apt)
- nd = normal(0, 0.3)
- noise = dc_noise + nd
- stim = i_dc(t, idc) + amp * iext(t)
- t = time

Functions
- max(x, y) = {x if x > y; otherwise y}
- min(x, y) = {x if x < y; otherwise y}
- heav(x) = {0 if x < 0; 0.5 if x = 0; 1 if x > 0; otherwise 0}
- mod(x, y) = {x - y * ceiling(x / y) if x < 0 xor y < 0; otherwise x - y * floor(x / y)}
- i_dc(t, idc) = idc
- minf(v, beta_m, gamma_m) = 0.5 * (1 + tanh((v - beta_m) / gamma_m))
- yinf(v, beta_y, gamma_y) = 0.5 * (1 + tanh((v - beta_y) / gamma_y))
- tauy(v, beta_y, gamma_y) = 1 / cosh((v - beta_y) / (2 * gamma_y))
- itf(v, mt, ht, gtbar) = gtbar * mt^2 * ht * v
- mtinf(v) = 1 / (1 + exp((-(v + 60)) / 6.2))
- htinf(v) = 1 / (1 + exp((v + 84) / 4))
- tauht(v, apt) = 28 + apt * exp((v + 25) / (-10.5))

Parameters
dc_noise = 4.0412; c = 2; idc = 32; amp = 150; v = -50; y = 0; h = 0; beta_m = -1.2; gamma_m = 18; gna = 20; vna = 50; beta_y = 0
gamma_y = 10; gk = 20; vk = -100; phi_y = 0.15; gl = 2; vl = -70; gtbar = 27.7189; qht = 2.5; apt = 1

This is prescott_rubin_vart_noisestim.ode (SBML model, repository matthiaskoenig/sbmlutils).



XPP model
This model was converted from XPP ode format to SBML using sbmlutils-0.1.5a6.
# Modified Morris-Lecar model from Prescott (2008, 2008) + variable T-current from Rubin (2004) # modified from ml_salka.ode
#stim used in experiments, mean=0, std=0.1 table Iext stim.tab #Iext(t)=0
nd=normal(0,0.3) par dc_noise=4.0412 aux noise=dc_noise+nd
dV/dt = (i_dc(t)+amp*Iext(t)+dc_noise+nd-gna*minf(V)*(V-Vna)-gk*y*(V-VK)-gl*(V-Vl)-itf(V,mtinf(V),h))/c dy/dt = phi_y*(yinf(V)-y)/tauy(V) dh/dt = qht*(htinf(V)-h)/tauht(V) par c=2
i_dc(t)=idc # idc is -20.89 voor -80, -2 voor -70, 16.27 voor -60, 31.43 voor -50 par idc=32 par amp=150 aux stim=i_dc(t)+amp*Iext(t)
init V=-50, y=0, h=0
# FAST INWARD CURRENT (INa or activation variable) # This is assumed to activate instantaneously with changes in voltage # voltage-dependent activation curve is described by m minf(V)=.5*(1+tanh((V-beta_m)/gamma_m)) # maximal conductance and reversal potential par beta_m=-1.2,gamma_m=18 par gna=20,vna=50
# DELAYED RECTIFIER CURRENT (IKdr or recovery variable) # this current activates more slowly than INa # In this code, activation of IKdr is controlled by y yinf(V)=.5*(1+tanh((V-beta_y)/gamma_y)) tauy(V)=1/cosh((V-beta_y)/(2*gamma_y)) # in the 2D model, varying beta_w shifts the w activation curve (w=y here) and can convert the neuron between class 1, 2, and 3 par beta_y=0, gamma_y=10 # maximal conductance and reversal potential par gk=20,vk=-100,phi_y=0.15
# LEAK CURRENT (Il) # just a passive leak conductance par gl=2,vl=-70
# T CURRENT (IT) itf(v,mt,ht)=gtbar*mt^2*ht*v # fast (instantaneous) activation mtinf(v) = 1/(1+exp(-(v+60)/6.2)) # slow inactivation htinf(v) = 1/(1+exp((v+84)/4)) tauht(v)=(28+apt*exp((v+25)/(-10.5))) par gtbar=27.7189, qht=2.5,apt=1
# following parameters control duration of simulation and axes of default plot @ total=303000,xlo=0,xhi=6000,ylo=-100,yhi=50 @ meth=euler, dt=0.1, bounds=1000 @ MAXSTOR=3030010 @ OUTPUT=prescott_rubin_vart.dat
done
This file has been produced by sbmlutils.
Copyright © 2017 Matthias Koenig
Redistribution and use of any part of this model, with or without modification, are permitted provided that the following conditions are met:
Redistributions of this SBML file must retain the above copyright notice, this list of conditions and the following disclaimer.
Redistributions in a different form must reproduce the above copyright notice, this list of conditions and the following disclaimer in the documentation and/or other materials provided with the distribution.